(GlcNAc)1 (Gro)2 (ManNAc)1 (Rib-ol)1 (*)1 (P)3 (PP-Und)1
KEGG glycan G13173

## Pathways
  Teichoic acid biosynthesis (map00552)
